A logical model

Compartments: extracellular; cytosol

Species
- pias3: symbol S_4; in extracellular; fixed. Protein inhibitor of activated STAT, 3 UniProt ID: Q9Y6X2
- pten: symbol S_5; in extracellular; fixed. Phosphatase and tensin homolog
- pias1: symbol S_29; in extracellular; fixed. Protein inhibitor of activated STAT, 1 UniProt ID: O75925
- mtor: symbol S_33; in extracellular; fixed. Mechanistic target of rapamycin (serine/threonine kinase) UniProt ID: P42345
- cyt_ptpe: symbol S_43; in extracellular; fixed. Protein tyrosine phosphatase, non-receptor type 13 UniProt ID: Q12923
- phlpp: symbol S_45; in extracellular; fixed. PH domain and leucine rich repeat protein phosphatase 1 UniProt ID:O60346 Gene N
- il6: symbol S_50; in extracellular; fixed. Interleukin 6 (interferon, beta 2) [Homo sapiens(human)]
- ship: symbol S_54; in extracellular; fixed. Inositol polyphosphate-5-phosphatase, 145kDa
- slim: symbol S_61; in extracellular; fixed. Four and a half LIM domains 1 UniProt ID: Q13642
- gab1_kin: symbol S_67; in extracellular; fixed. A yet unknown alternative Gab1 tyrosine protein kinase, located at the plasma membrane [1].
- pdk1: symbol S_70; in extracellular; fixed. 3-phosphoinositide-dependent protein kinase 1 Uniprot ID: Q15118 Gene Name: PDPK1
- sirp1a: symbol S_78; in extracellular; fixed. Signal-regulatory protein alpha UniProt ID: P78324
- gp130m: symbol S_82; in extracellular; fixed. Membrane-bound gp130 [1]. Interleukin 6 signal transducer (gp130, oncostatin M receptor)
- ros: symbol S_85; in extracellular; fixed. Reactive oxygen species, such as enzymatic intermediates. Click here for more examples.
- nfkb: symbol S_86; in extracellular; fixed. Referring to p65(RelA):p50 heterodimers in this context [1]. Nuclear factor
- dum_cebp_saa: symbol S_1; in cytosol; initial 0; levels 0-1. Dummy Species [1].
- gp80s_a: symbol S_2; in cytosol; initial 0; levels 0-1. Ligand-occupied gp80s [1]. Interleukin 6 receptor
- mtorc1: symbol S_3; in cytosol; initial 0; levels 0-1. mTOR complex 1 consisting of mTOR, mLST8, RAPTOR and DEPTOR [1]: Mechanistic target of rapamycin (serine/threonine kinase) UniProt ID: P42345
- erk12: symbol S_6; in cytosol; initial 0; levels 0-1. For this model, erk 1 is not differentiated from erk2. This node therefore represents either erk 1 or erk 2 [1]. Mitogen-activated protein kinase 3
- ras: symbol S_7; in cytosol; initial 0; levels 0-1. Ras-like Protein UniProt Accession ID: P0CQ42
- gp130s: symbol S_8; in cytosol; initial 0; levels 0-1. Soluble GP130 [1]. Interleukin 6 signal transducer (gp130, oncostatin M receptor)
- pro_hgf: symbol S_9; in cytosol; initial 0; levels 0-1. Inactive HGF precursor Hepatocyte growth factor (hepapoietin A; scatter factor) [Homo sapiens (human)] UniProt ID:&n
- tdum_socs1_vav: symbol S_10; in cytosol; initial 0; levels 0-1. Timescale dummy species [1].
- mekk1: symbol S_11; in cytosol; initial 0; levels 0-1. Mitogen-activated protein kinase kinase kinase 1, E3 ubiquitin protein ligase UniProt ID: Q13233
- irs1_ps: symbol S_12; in cytosol; initial 0; levels 0-1. Insulin receptor substrate 1
- tdum_socs3_shp2: symbol S_13; in cytosol; initial 0; levels 0-1. Timescale dummy species [1].
- a2m_gfbg: symbol S_14; in cytosol; initial 0; levels 0-1. This node represents alpha2-macroglobulin and gamma fibirnogen [1]. Alpha-2-macroglobulin [Homo sapiens (human)]
- camk24: symbol S_15; in cytosol; initial 0; levels 0-1. Represents Ca2+/Calmodulin (CAM- dependent protein kinase 2 or Ca2+/Calmodulin (CAM- dependent protein kinase 4 [1]: Calcium/calmodulin-dependent protein kinase II beta
- dum_gp80_a_il6rc: symbol S_16; in cytosol; initial 0; levels 0-1. Dummy Species [1].
- mek4: symbol S_17; in cytosol; initial 0; levels 0-1. Mitogen-activated protein kinase kinase 4 [Homo sapiens (human)]
- junb: symbol S_18; in cytosol; initial 0; levels 0-1. jun B proto-oncogene UniProt ID: P17275
- vav: symbol S_19; in cytosol; initial 0; levels 0-1. Proto-oncogene vav UniProt ID: P15498
- stat3_py: symbol S_20; in cytosol; initial 0; levels 0-1. Y-phosphorylated and homodimerised STAT3 [1]. Signal transducer and activator of transcription 3 (acute-phase response factor) (STAT3) UniProt Accession ID: P40763 Gene Name: STAT3 Gene ID: 6774
- cebpd: symbol S_21; in cytosol; initial 0; levels 0-1. UniProt ID: P49716 Recommended name: CCAAT/enhancer-binding protein delta
- var_app: symbol S_22; in cytosol; initial 0; levels 0-1. Various hepatic acute-phase plasma protein (APP) gene promoters [1].
- il6rc: symbol S_23; in cytosol; initial 0; levels 0-1. Functional il-6 receptor complex [1]: Interleukin 6 receptor UniProt ID: P08887
- il6rc_p: symbol S_24; in cytosol; initial 0; levels 0-1. Phosphorylated functional il-6 receptor complex [1]: Interleukin 6 receptor UniProt ID: P08887
- pkcd: symbol S_25; in cytosol; initial 0; levels 0-1. Protein kinase C, delta
- tdum_shp2_stat3_py: symbol S_26; in cytosol; initial 0; levels 0-1. Timescale dummy species [1].

This is IL-6 Signalling (SBML model, repository sybila/biodivine-boolean-models).

Publication: PMID 21968890

The pro-inflammatory cytokines interleukin 1 (IL-1) and 6 (IL-6) are crucially involved in the regulation of a multitude of physiological processes, in particular coordinating the immune response upon bacterial infection and tissue injury. Both interleukins induce complex signalling cascades and trigger the production of mitogenic, pro-proliferative, anti-apoptotic, chemotactic, and pro-angiogenic factors thereby affecting the delicate balance between regenerationvs. invasive growth, tumourigenesis and metastasis. Moreover, several links to insulin resistance have been found within their associated signalling networks. Focusing on this from a systems biology perspective, we introduce comprehensive large-scale network models of IL-1 and IL-6 signalling which are based on a logical modelling approach and reflect the current biological knowledge. Theoretical network analysis enabled us to uncover general topological features and to make testable predictions on the stimulus-response behaviour of the networks. In this context, non-intuitive network-wide species dependencies as well as structures of regulatory feedback and feed-forward mechanisms could be characterised. By integrating high-throughput phosphoproteomic data from primary human hepatocytes we optimised the model structures to obtain models with high prediction accuracy for hepatocytes. Our model-based data analysis, for instance, suggested model modifications regarding (i) Akt contribution to IL-1-stimulated p38 MAPK activation and (ii) insignificant p38 MAPK activation in response to IL-6. In light of the presented results and in conjunction with the detailed model documentations, both models hold great potential for theoretical studies and practical applications. (part 1 of 3)